Summary of the study
Extracellular Spermine Activates DNA Methyltransferase 3A and 3B. Taro Fukui, et al. Int J Mol Sci. 2019 Mar;20(5):1254. PMC6429523, F6

Summary of the study. (Left) When ODC is suppressed, AdoMetDC activity is either activated or unchanged. Decreased ODC results in decreased supply of putrescine for polyamine synthesis. The decreased supply of putrescine does not require an aminopropyl group (A in circle) from dcSAM. Therefore, surplus dcSAM inhibits DNMT 1, 3a, and 3b activities, resulting in aberrant methylation of the entire genome and demethylation of ITGAL. (Right) When spermine is supplied from extracellular sources as a result of increased polyamine intake, intracellular polyamine synthesis is suppressed. Spermidine is produced by the degradation of spermine via SSAT/Acetyl CoA and APAO, and therefore, no aminopropyl group (A in circle) is required for polyamine synthesis. This may result in strong inhibition of AdoMetDC (indicated by thick T-bar), resulting in a decrease of dcSAM concentration or dcSAM/SAM ratio. Decreased dcSAM re-activates DNMT 3a and 3b, resulting in regulation of the methylation status of the entire genome as well as hypermethylation of ITGAL. Hypermethylation of ITGAL suppresses aging-associated enhancement of the pro-inflammatory status by decreasing protein levels of LFA-1. Inhibition of aberrant DNA methylation may result in inhibition of various aging-associated pathological changes. Arrows indicate the metabolic pathway or flow of substances. T-bars indicate inhibitory activity. Dashed arrows indicate the consequence (downstream) induced by the change (upstream). ODC: Ornithine decarboxylase, SAM: S-adenosylmethionine, AdoMetDC: Adenosylmethionine decarboxylase, dcSAM: Decarboxylated S-adenosylmethionine, DNMT: DNA methyltransferase, SSAT: Spermidine/spermine N1-acetyltransferase; APAO: N1-acetylpolyamine oxidase, A in circle: Aminopropyl group.
